# RAP2A
Organism: Homo sapiens
Identifier: P10114
Protein name: Ras-related protein Rap-2a

Regulation collected from pathway and interaction resources:
- MAP4K4 (Mitogen-activated protein kinase kinase kinase kinase 4) acts on RAP2A [HINT, HPRD, PhosphoPoint; PMID 14966141, 33961781]
- RAF1 (RAF proto-oncogene serine/threonine-protein kinase) acts on RAP2A [HINT, HPRD, PhosphoPoint; PMID 15752761, 9523700]
- TNIK (TRAF2 and NCK-interacting protein kinase) acts on RAP2A [HINT, HPRD, PhosphoPoint; PMID 15342639, 33961781]
- ACVR1 (Activin receptor type-1) acts on RAP2A [HPRD, PhosphoPoint; PMID 15761153]
- BMPR1B (Bone morphogenetic protein receptor type-1B) acts on RAP2A [HPRD, PhosphoPoint; PMID 15761153]
- RAPGEF2 (Rap guanine nucleotide exchange factor 2) activates RAP2A [CA1, Cui2007, Wang; PMID 10608883]
- TGFBR1 (TGF-beta receptor type-1) acts on RAP2A [HPRD, PhosphoPoint; PMID 15761153]
- Signalling regulators without a cited paper, each activates RAP2A: CXCL12, CXCR4 [Wang]
- hsa-miR-140 targets the mRNA of RAP2A [miRTarBase; PMID 32024547]
- hsa-miR-376a* targets the mRNA of RAP2A [miRTarBase; PMID 23093778]
- Binding partners, no direction known: AFDN [HINT, HPRD; PMID 10224125, 33961781]; MINK1 [HINT, SPIKE; PMID 18930710, 33961781]; RAP2A [HINT, HPRD, NetPath; PMID 10224125, 10591105, 12904304]; RAPGEF6 [BioGRID, HINT, HPRD; PMID 11524421, 33961781, 12581858]; RASIP1 [HPRD, InnateDB; PMID 15031288]; RASSF5 [HPRD, Lit-BM-17, SPIKE; PMID 11857081, 16713569]; RGL1 [HINT, HuRI; PMID 33961781]; RUNDC3A [HINT, HPRD, HuRI, Lit-BM-17; PMID 9523700]

Intercellular roles and location: intracellular
NetPath pathways: B cell receptor (BCR)